2-deoxy-D-ribose 1-phosphate degradation in Escherichia coli (strain SE11)

Class: Carbohydrate degradation

Sub-pathway: D-glyceraldehyde 3-phosphate and acetaldehyde from 2-deoxy-alpha-D-ribose 1-phosphate
Step 1 of 2: Phosphopentomutase, gene deoB (ECSE_4658), UniProt B6I6N0, EC 5.4.2.7
  2-deoxy-alpha-D-ribose 1-phosphate = 2-deoxy-D-ribose 5-phosphate [RHEA:27658]
  alpha-D-ribose 1-phosphate = D-ribose 5-phosphate [RHEA:18793]
  Cofactors: Mn(2+)
  Location: Cytoplasm
  Function: Isomerase that catalyzes the conversion of deoxy-ribose 1-phosphate (dRib-1-P) and ribose 1-phosphate (Rib-1-P) to deoxy-ribose 5-phosphate (dRib-5-P) and ribose 5-phosphate (Rib-5-P), respectively.
  Evidence for the pathway: by sequence model
Step 2 of 2: Deoxyribose-phosphate aldolase, gene deoC (ECSE_4656), UniProt B6I6M8, EC 4.1.2.4
  2-deoxy-D-ribose 5-phosphate = D-glyceraldehyde 3-phosphate + acetaldehyde [RHEA:12821]
  Location: Cytoplasm
  Function: Catalyzes a reversible aldol reaction between acetaldehyde and D-glyceraldehyde 3-phosphate to generate 2-deoxy-D-ribose 5-phosphate.
  Evidence for the pathway: by sequence model
